MNXR165468: retinol O-fatty-acyltransferase

Reaction: all-trans-retinol + an acyl-CoA = CoA + an all-trans-retinyl ester
Not balanced or not checked.
Compounds:
- all-trans-retinol (MNXM1363773; chebi:17336), C20H30O, charge 0, SMILES CC1=C(/C=C/C(C)=C/C=C/C(C)=C/CO)C(C)(C)CCC1
- an acyl-CoA (MNXM729257; chebi:58342), C22H31N7O17P3S*, charge -4, SMILES [*]C(=O)SCCNC(=O)CCNC(=O)[C@H](O)C(C)(C)COP(=O)([O-])OP(=O)([O-])OC[C@H]1O[C@@H](N2C=NC3=C2N=CN=C3N)[C@H](O)[C@@H]1OP(=O)([O-])[O-]
- CoA (MNXM727276; chebi:57287), C21H32N7O16P3S, charge -4, SMILES CC(C)(COP(=O)([O-])OP(=O)([O-])OC[C@H]1O[C@@H](N2C=NC3=C2N=CN=C3N)[C@H](O)[C@@H]1OP(=O)([O-])[O-])[C@@H](O)C(=O)NCCC(=O)NCCS
- an all-trans-retinyl ester (MNXM728433; chebi:63410), C21H29O2*, charge 0, SMILES [*]C(=O)OC/C=C(C)/C=C/C=C(C)/C=C/C1=C(C)CCCC1(C)C
EC numbers: 2.3.1.76 (retinol O-fatty-acyltransferase)

The same reaction in each source database:
- Rhea 11488: all-trans-retinol + an acyl-CoA = an all-trans-retinyl ester + CoA
